MNXR170718: reaction in the MetaNetX namespace

Reaction: 1-hexadecanoyl-sn-glycero-3-phosphocholine (MNXM1107742) + H(+) (MNXM1) + octadecanoate (MNXM236) = 1-hexadecanoyl-2-octadecanoyl-sn-glycero-3-phosphocholine (MNXM69304) + H2O (WATER)
Mass and charge balanced.
Compounds:
- 1-hexadecanoyl-sn-glycero-3-phosphocholine (MNXM1107742; chebi:72998), C24H50NO7P, charge 0, SMILES CCCCCCCCCCCCCCCC(=O)OC[C@@H](O)COP(=O)([O-])OCC[N+](C)(C)C
- H(+) (MNXM1; mnx:PROTON), H, charge 1, SMILES [H+]
- octadecanoate (MNXM236; chebi:25629), C18H35O2, charge -1, SMILES CCCCCCCCCCCCCCCCCC(=O)[O-]
- 1-hexadecanoyl-2-octadecanoyl-sn-glycero-3-phosphocholine (MNXM69304; chebi:73000), C42H84NO8P, charge 0, SMILES CCCCCCCCCCCCCCCCCC(=O)O[C@H](COC(=O)CCCCCCCCCCCCCCC)COP(=O)([O-])OCC[N+](C)(C)C
- H2O (WATER; mnx:WATER), H2O, charge 0, SMILES [H]O[H]

The same reaction in each source database:
- Rhea 56432: 1-hexadecanoyl-2-octadecanoyl-sn-glycero-3-phosphocholine + H2O = octadecanoate + 1-hexadecanoyl-sn-glycero-3-phosphocholine + H(+)
